alpha-diglucosyldiacylglycerol biosynthesis (MetaCyc pathway; reactions matched in BKMS-react)

1. UDP-alpha-D-glucose + 1,2-diacyl-3-O-(alpha-D-glucopyranosyl)-sn-glycerol = 1,2-diacyl-3-O-[alpha-D-glucopyranosyl-(1->2)-O-alpha-D-glucopyranosyl]-sn-glycerol + UDP
   enzyme: diglucosyl diacylglycerol synthase (1,2-linking) (EC 2.4.1.208)
   note: natural substrates, generic
   ids: KEGG R05164; MetaCyc 2.4.1.208-RXN; BRENDA BR44193
2. UDP-glucose + 1,2-diacyl-sn-glycerol = UDP + 3-D-glucosyl-1,2-diacyl-sn-glycerol
   enzyme: diglucosyl diacylglycerol synthase (1,6-linking) (EC 2.4.1.315) [Bacillus subtilis subsp. subtilis str. 168 ugtP]; monoglucosyldiacylglycerol synthase (EC 2.4.1.336); 1,2-diacylglycerol 3-alpha-glucosyltransferase (EC 2.4.1.337)
   note: natural substrates, generic
   ids: KEGG R02689; MetaCyc 2.4.1.157-RXN,RXN-16648; BRENDA BR47650,BR51523
Gene names in square brackets are Swiss-Prot proteins with that EC number.